A KEGG ortholog group

Pathways
- Signaling pathways regulating pluripotency of stem cells (map04550)
- Transcriptional misregulation in cancer (map05202)

Functional classification
- KEGG Orthology (KO) > Brite Hierarchies > Protein families: genetic information processing > Transcription factors
- Transcription factors > Eukaryotic type > Helix-turn-helix > Homeo domain TALE

The ortholog described above: homeobox protein Meis1
KEGG ortholog K15613
Symbol: MEIS1

Genes in model organisms
- Homo sapiens (human): MEIS1
- Mus musculus (house mouse): Meis1
- Rattus norvegicus (rat): Meis1
- Danio rerio (zebrafish): meis1b, meis1a

References
- Smith JE Jr et al. Cloning and mapping of the MEIS1 gene, the human homolog of a murine leukemogenic gene. Genomics 43:99-103 (1997) PMID:9226379
- Moens CB and Selleri L. Hox cofactors in vertebrate development. Dev Biol 291:193-206 (2006) doi:10.1016/j.ydbio.2005.10.032
